Reaction: 5(S),12(R)-dihydroxy-eicosa-2,8-trans-6,14-cis-tetraenoyl-CoA + H2O = 3(S),5(S),12(R)-trihydroxy-eicosa-8-trans-6,14-cis-trienoyl-CoA
Mass and charge balanced.

The same reaction in each source database:
- BiGG: 3(S),5(S),12(R)-trihydroxy-eicosa-8-trans-6,14-cis-trienoyl-CoA = H2O H2O + 5(S),12(R)-dihydroxy-eicosa-2,8-trans-6,14-cis-tetraenoyl-CoA

Names: RE3447

Source identifiers: BiGG RE3447M, BiGG RE3447X
MetaNetX MNXR103912
